Organism: Shewanella sp W3-18-1
Source: RegPrecise 3
Regulator type: RNA regulatory element
Size: 1 genes in 1 operons
Method: comparative genomics reconstruction; positions are relative to the first gene's start codon

Regulated operons:
Operon COG2119
  Element: GCCTCGCTTCGGGGG... at -193 (score 47.9)
  COG2119 (Sputw3181_3259): Predicted memrane protein, COG2119

Regulon: yybP-ykoY regulon
Regulator family: RF00080
Regulog: yybP-ykoY - Shewanellaceae
